Crelosidenib
KEGG drug group DG03277

Class
  Antineoplastic
  DG03328  Isocitrate dehydrogenase inhibitor

Members
  D12708  Crelosidenib (USAN)
  D12717  Crelosidenib gentisate (USAN)
